MNXR189045: glycosyl hydrolase family 35 protein

Reaction: alpha-lactose + phosphate = lactose 6-phosphate + H2O
Mass and charge balanced.
Compounds:
- alpha-lactose (MNXM1104434; chebi:36219), C12H22O11, charge 0, SMILES OC[C@H]1O[C@@H](O[C@H]2[C@H](O)[C@@H](O)[C@@H](O)O[C@@H]2CO)[C@H](O)[C@@H](O)[C@H]1O
- phosphate (MNXM9; chebi:43474), HO4P, charge -2, SMILES [H]OP(=O)([O-])[O-]
- lactose 6-phosphate (MNXM1106813; chebi:79080), C12H21O14P, charge -2, SMILES O=P([O-])([O-])OC[C@H]1O[C@@H](O[C@H]2[C@H](O)[C@@H](O)C(O)O[C@@H]2CO)[C@H](O)[C@@H](O)[C@H]1O
- H2O (WATER; mnx:WATER), H2O, charge 0, SMILES [H]O[H]
EC numbers: 3.2.1.23 (beta-galactosidase)

The same reaction in each source database:
- ModelSEED rxn01228 (glycosyl hydrolase family 35 protein; Lactose 6-phosphate galactohydrolase; R_R01679_c): H2O + Lactose-6-phosphate = Phosphate + LACT
- VMH r0380: Water + Lactose-6P => hydrogenphosphate + Lactose
